Redox regulation of signaling pathway leading to T-cell activation/proliferation
Redox Regulation of T-Cell Function: From Molecular Mechanisms to Significance in Human Health and Disease. Pravin Kesarwani, et al. Antioxid Redox Signal. 2013 Apr 20;18(12):1497-1534. PMC3603502, FIG. 10

Redox regulation of signaling pathway leading to T-cell activation/proliferation. ROS are required for trigering different signaling pathways, which are required for proper activation and maturation of T cells. MAPK are known to activate Linker of activated T cells (LAT), which is responsible for TCR engagement. ERK-MAPK forms a negative feedback loop and represses LAT. NrF2 is required for activation of DCs. NFκB is required for maturation of APCs. FoxO1 is responsible for maintenance of naïve T cells by regulating L-selectin (CD62L) and CCR7. p38-MAPK is required for T-cell activation. All the above signaling pathways require ROS for activation. APCs, antigen-presenting cells; ERK, extracellular signal-regulated kinases; FoxO, forkhead transcription factors of class O; MAPK, mitogen-activated protein kinase; NFκB, nuclear factor kappa B; NRF2, nuclear factor erythroid-2-related factor 2.

Text mining of the figure suggests these Homo sapiens genes: CCR7, LAT, APCS
